# zntB

Organism: Escherichia coli K-12 MG1655
Source: RegulonDB 14.5
Location: 1408050-1409033, forward strand
Promoter sequences: the transcription start is the capital letter

Genes in order:
1. zntB (b1342): Zn2+:H+ symporter

Transcription units:
- zntB, from promoter zntBp, start -26 from zntB, sequence catttcagggtaatggggtgatgagatgttgcgtaacagggccagaaggctagactacaaAataatgcgttgatgatggag. Weak evidence.
